Reaction: phosphoenolpyruvate:2,4-bis(acetylamino)-2,4,6-trideoxy-beta-L-altropyranose transferase (phosphate-hydrolysing, 2,7-acetylamino-transfering, 2-carboxy-2-oxoethyl-forming)
KEGG reaction R09841

[Equation]
2,4-Bis(acetamido)-2,4,6-trideoxy-beta-L-altropyranose + Phosphoenolpyruvate + H2O <=> Pseudaminic acid + Orthophosphate

[Compounds]
* H2O (C00001, H2O)
* Orthophosphate (C00009, H3PO4)
* Phosphoenolpyruvate (C00074, C3H5O6P)
* 2,4-Bis(acetamido)-2,4,6-trideoxy-beta-L-altropyranose (C19972, C10H18N2O5)
* Pseudaminic acid (C20082, C13H22N2O8)

[Substrate-product pairs]
* 2,4-Bis(acetamido)-2,4,6-trideoxy-beta-L-altropyranose / Pseudaminic acid (RC00159)

[Pathways]
* Biosynthesis of various nucleotide sugars (map00541)
* Metabolic pathways (map01100)
* Biosynthesis of nucleotide sugars (map01250)

[Modules]
* CMP-Pse5Ac7Ac biosynthesis, UDP-GlcNAc => CMP-Pse5Ac7Ac (M01007)

[Enzymes]
* pseudaminic acid synthase (EC 2.5.1.97)

[Orthologs]
* pseudaminic acid synthase (pseI, neuB3, K15898)

[Cross-references]
* RHEA: 31634
